Organism: Laribacter hongkongensis (strain HLHK9)

Sub-pathway: 4-methyl-5-(2-phosphoethyl)-thiazole from 5-(2-hydroxyethyl)-4-methylthiazole
Step 1 of 1: Hydroxyethylthiazole kinase, gene thiM (LHK_02662), UniProt C1DCM4, EC 2.7.1.50
  5-(2-hydroxyethyl)-4-methylthiazole + ATP = 4-methyl-5-(2-phosphooxyethyl)-thiazole + ADP + H(+) [RHEA:24212]
  Cofactors: Mg(2+)
  Function: Catalyzes the phosphorylation of the hydroxyl group of 4-methyl-5-beta-hydroxyethylthiazole (THZ).
  Evidence for the pathway: by sequence model

Sub-pathway: thiamine phosphate from 4-amino-2-methyl-5-diphosphomethylpyrimidine and 4-methyl-5-(2-phosphoethyl)-thiazole
Step 1 of 1: Thiamine-phosphate synthase, gene thiE (LHK_02661), UniProt C1DCM3, EC 2.5.1.3
  2-[(2R,5Z)-2-carboxy-4-methylthiazol-5(2H)-ylidene]ethyl phosphate + 4-amino-2-methyl-5-(diphosphooxymethyl)pyrimidine + 2 H(+) = thiamine phosphate + CO2 + diphosphate [RHEA:47844]
  2-(2-carboxy-4-methylthiazol-5-yl)ethyl phosphate + 4-amino-2-methyl-5-(diphosphooxymethyl)pyrimidine + 2 H(+) = thiamine phosphate + CO2 + diphosphate [RHEA:47848]
  4-methyl-5-(2-phosphooxyethyl)-thiazole + 4-amino-2-methyl-5-(diphosphooxymethyl)pyrimidine + H(+) = thiamine phosphate + diphosphate [RHEA:22328]
  Cofactors: Mg(2+)
  Function: Condenses 4-methyl-5-(beta-hydroxyethyl)thiazole monophosphate (THZ-P) and 2-methyl-4-amino-5-hydroxymethyl pyrimidine pyrophosphate (HMP-PP) to form thiamine monophosphate (TMP).
  Evidence for the pathway: by sequence model

Pathway: thiamine diphosphate biosynthesis (cofactor biosynthesis) in Laribacter hongkongensis (strain HLHK9).
